Kinetic measurements of one enzymatic reaction
Pseudomonas putida: creatininase (EC 3.5.2.10).
  forward direction; rate law Michaelis-Menten; pH 7, 37 °C; Vmax 6.167e-05 mol s^-1 g^-1, Km(Glycocyamidine) 0.2 M, concentration(Glycocyamidine) 0.1 M

Reaction: H2O + Glycocyamidine <-> Guanidinoacetate (SABIO-RK)